Organism: Homo sapiens
Source: CollecTRI2
Regulator class: DNA-binding transcription factor
Content: signed links from curated resources and from text mining of abstracts (ExTRI2); counts in brackets are statements of an increase or a decrease

Activated targets (23):
- HBG1 (hemoglobin subunit gamma 1): ExTRI2; PMID 8036168
- MT1X (metallothionein 1X): ExTRI2; PMID 27118276
- NUP62 (nucleoporin 62): ExTRI2; PMID 29535191
- CD274 (CD274 molecule): ExTRI2 (4 up, 0 down); PMID 37985752
- GPX4 (glutathione peroxidase 4): ExTRI2 (2 up, 0 down); PMID 37848756, 35271393
- NFE2L2 (NFE2 like bZIP transcription factor 2): ExTRI2; PMID 33376579
- TFAM (transcription factor A, mitochondrial): ExTRI2 (2 up, 0 down); PMID 33376579, 29277608
- SP7 (Sp7 transcription factor): ExTRI2, GEREDB, NTNU Curated (5 up, 0 down); PMID 19887580, 17510056
- GPX1 (glutathione peroxidase 1): ExTRI2; PMID 27118276
- NQO1 (NAD(P)H quinone dehydrogenase 1): ExTRI2, TRRUST, SIGNOR, NTNU Curated (4 up, 1 down); PMID 11013233, 8962164, 11035254, 28549828
- GSTA1 (glutathione S-transferase alpha 1): ExTRI2; PMID 33376579
- HJURP (Holliday junction recognition protein): ExTRI2; PMID 37848756
- PPARGC1B (PPARG coactivator 1 beta): ExTRI2, NTNU Curated; PMID 22586274
- STX12 (syntaxin 12): ExTRI2 (2 up, 0 down); PMID 32942643
- SLC7A11 (solute carrier family 7 member 11): ExTRI2; PMID 37848756
- HBB (hemoglobin subunit beta): ExTRI2, GEREDB, NTNU Curated (3 up, 0 down); PMID 9087432, 8932385
- TNFSF9 (TNF superfamily member 9): ExTRI2 (3 up, 0 down); PMID 34902807
- SQSTM1 (sequestosome 1): ExTRI2; PMID 37658135
- GABARAPL1 (GABA type A receptor associated protein like 1): ExTRI2; PMID 37658135
- GCLC (glutamate-cysteine ligase catalytic subunit): ExTRI2, GEREDB, NTNU Curated (2 up, 1 down); PMID 11342101, 27118276, 28549828
- ALDH1A1 (aldehyde dehydrogenase 1 family member A1): ExTRI2; PMID 33376579
- SNAI1 (snail family transcriptional repressor 1): ExTRI2 (3 up, 0 down); PMID 35124418
- LPIN1 (lipin 1): ExTRI2, NTNU Curated; PMID 22586274

Repressed targets (14):
- ABCA1 (ATP binding cassette subfamily A member 1): ExTRI2 (1 up, 1 down); PMID 33546749
- CCL2 (C-C motif chemokine ligand 2): ExTRI2; PMID 29421237
- CDH1 (cadherin 1): ExTRI2 (0 up, 2 down); PMID 35124418
- GCK (glucokinase): ExTRI2; PMID 25556857
- GCLM (glutamate-cysteine ligase modifier subunit): ExTRI2; PMID 28549828
- GSTM1 (glutathione S-transferase mu 1): ExTRI2; PMID 28549828
- GSTO1 (glutathione S-transferase omega 1): ExTRI2; PMID 28549828
- HK1 (hexokinase 1): ExTRI2; PMID 25556857
- HMOX1 (heme oxygenase 1): ExTRI2 (1 up, 1 down); PMID 35727472, 28549828
- IL1B (interleukin 1 beta): ExTRI2 (0 up, 2 down); PMID 29421237
- IL6 (interleukin 6): ExTRI2 (0 up, 3 down); PMID 29421237
- NFATC1 (nuclear factor of activated T cells 1): ExTRI2 (1 up, 1 down); PMID 34763297
- PTGS2 (prostaglandin-endoperoxide synthase 2): ExTRI2; PMID 29421237
- TNF (tumor necrosis factor): ExTRI2 (0 up, 2 down); PMID 29421237

Targets with no sign in the literature, given a positive sign by the database's default rules (13):
- APLP2 (amyloid beta precursor like protein 2): ExTRI2; PMID 27050105
- CDK11B (cyclin dependent kinase 11B): ExTRI2, TRRUST; PMID 12115485
- COL1A2 (collagen type I alpha 2 chain): ExTRI2; PMID 19887580
- CYCS (cytochrome c, somatic): ExTRI2; PMID 29277608
- DHCR24 (24-dehydrocholesterol reductase): ExTRI2; PMID 27050105
- HMBS (hydroxymethylbilane synthase): ExTRI2; PMID 8932385
- MS4A6A (membrane spanning 4-domains A6A): ExTRI2; PMID 29179108
- NOS2 (nitric oxide synthase 2): ExTRI2, NTNU Curated; PMID 17928287, 25675838
- PTPRC (protein tyrosine phosphatase receptor type C): ExTRI2; PMID 35796437
- SPAG9 (sperm associated antigen 9): ExTRI2; PMID 35796437
- SYN2 (synapsin II): ExTRI2; PMID 27050105
- TIA1 (TIA1 cytotoxic granule associated RNA binding protein): ExTRI2; PMID 27050105
- VDAC1 (voltage dependent anion channel 1): ExTRI2; PMID 27050105

Regulator: NFE2L1 (NFE2 like bZIP transcription factor 1)
